phenylethanolamine N-methyltransferase
KEGG ortholog K00553
Symbol: PNMT
EC: 2.1.1.28

Reactions catalysed
- S-Adenosyl-L-methionine + L-Noradrenaline <=> S-Adenosyl-L-homocysteine + L-Adrenaline (R02533)

Pathways
- Tyrosine metabolism (map00350)
- Metabolic pathways (map01100)

Modules
- Catecholamine biosynthesis, tyrosine => dopamine => noradrenaline => adrenaline (M00042)

Functional classification
- Enzymes > 2. Transferases > 2.1  Transferring one-carbon groups > 2.1.1  Methyltransferases > 2.1.1.28  phenylethanolamine N-methyltransferase

Genes in model organisms
- Homo sapiens (human): PNMT
- Mus musculus (house mouse): Pnmt
- Rattus norvegicus (rat): Pnmt
- Danio rerio (zebrafish): pnmt

Cross-references
- GO: 0004603

References
- Kaneda N et al. Molecular cloning of cDNA and chromosomal assignment of the gene for human phenylethanolamine N-methyltransferase, the enzyme for epinephrine biosynthesis. J Biol Chem 263:7672-7 (1988) PMID:3372503
